superpathway of enterobacterial common antigen biosynthesis

Organism: Escherichia coli K-12 MG1655
Source: EcoCyc 27.1

Reaction steps:
[dTDP-N-acetylthomosamine biosynthesis]
1. H+ + α-D-glucopyranose 1-phosphate + dTTP => dTDP-α-D-glucose + diphosphate (EC 2.7.7.24; DTDPGLUCOSEPP-RXN)
   enzyme: glucose-1-phosphate thymidylyltransferase, encoded by rffH (b3789); evidence: experimental, PMID 7559340
   enzyme: glucose-1-phosphate thymidylyltransferase, encoded by rfbA (b2039); cofactors: Mg2+; inhibited by UDP-α-D-glucose (competitive), dTDP-β-L-rhamnose, dTDP-α-D-glucose, diphosphate; Km diphosphate 154 µM, dTDP-α-D-glucose 95 µM, dTTP 20.5 µM, α-D-glucopyranose 1-phosphate 34 µM; kcat dTDP-α-D-glucose 95 /s, diphosphate 154 /s; evidence: experimental, PMID 11697907
2. dTDP-α-D-glucose => H2O + dTDP-4-dehydro-6-deoxy-α-D-glucopyranose (EC 4.2.1.46; DTDPGLUCDEHYDRAT-RXN)
   enzyme: dTDP-glucose 4,6-dehydratase, encoded by rfbB (b2041); cofactors: NAD+; inhibited by dTDP-6-deoxy-α-D-glucose (competitive), R'C(R)SH, TDP-6-DEOXY-D-GLUCOSE (competitive); Km dTDP-α-D-glucose 71.4 µM; evidence: experimental, PMID 7517390, 4312478, 4869560, 4320607, 4307450. Note: An enzyme from E. coli B with this activity was purified and characterized by [PMID 14284740, 4307450, 4309149, 4315353, 9011374].
   enzyme: dTDP-glucose 4,6-dehydratase, encoded by rffG (b3788); cofactors: NAD+; Km dTDP-α-D-glucose 6 µM; kcat dTDP-α-D-glucose 4.9 /s; evidence: experimental, PMID 11076501, 11380254. Note: An enzyme from E. coli B with this activity was purified and characterized by [PMID 14284740, 4307450, 4309149, 4315353, 9011374].
3. dTDP-4-dehydro-6-deoxy-α-D-glucopyranose + L-glutamate <=> dTDP-thomosamine + 2-oxoglutarate (EC 2.6.1.59; RFFTRANS-RXN)
   enzyme: dTDP-4-dehydro-6-deoxy-D-glucose transaminase, encoded by wecE (b3791); cofactors: pyridoxal 5'-phosphate; Km dTDP-4-dehydro-6-deoxy-α-D-glucopyranose 110 µM; kcat dTDP-4-dehydro-6-deoxy-α-D-glucopyranose 0.38 /s; evidence: experimental, PMID 2166030, 15271350
4. dTDP-thomosamine + acetyl-CoA => H+ + dTDP-N-acetylthomosamine + coenzyme A (EC 2.3.1.210; TDPFUCACTRANS-RXN)
   enzyme: dTDP-4-amino-4,6-dideoxy-D-galactose acyltransferase, encoded by rffC (b3790); evidence: author statement, experimental, PMID 11673418, 14235522
[UDP-N-acetyl-α-D-mannosaminouronate biosynthesis]
5. UDP-N-acetyl-α-D-mannosamine + 2 NAD+ + H2O => UDP-N-acetyl-α-D-mannosaminuronate + 2 NADH + 3 H+ (EC 1.1.1.336; UDPMANNACADEHYDROG-RXN)
   enzyme: UDP-N-acetyl-D-mannosamine dehydrogenase, encoded by wecC (b3787); activated by K+, ammonium; Km NAD+ 210 µM, UDP-N-acetyl-α-D-mannosamine 380 µM; evidence: experimental, PMID 2166030, 381306. Note: The enzyme was partially purified from E. coli O14 K7 H- [PMID 381306].  The enzymatic activity requires the presence of sulfhydryl reagents. N-acetylglucosamine-1-P, K+ and NH4+ activated the dehydrogenase at low UDP-ManNAc concentrations [PMID 381306].
[enterobacterial common antigen biosynthesis]
6. di-trans,octa-cis-undecaprenyl phosphate + UDP-N-acetyl-α-D-glucosamine => N-acetyl-α-D-glucosaminyl-diphospho-ditrans,octacis-undecaprenol + UMP (EC 2.7.8.33; GLCNACPTRANS-RXN)
   enzyme: UDP-N-acetylglucosamine—undecaprenyl-phosphate N-acetylglucosaminephosphotransferase, encoded by rfe (b3784); cofactors: Mg2+; activated by CHAPS; inhibited by tunicamycin; Km UDP-N-acetyl-α-D-glucosamine 0.19 µM, UDP-N-acetyl-α-D-glucosamine 5.6 µM, UDP-N-acetyl-α-D-glucosamine 0.08 µM, UDP-N-acetyl-α-D-glucosamine 0.12 µM; evidence: experimental, PMID 17237164, 3034883, 9134438. Note: The reverse reaction of Rfe resulted in enzymatic activity approximately 1% of the forward reaction [PMID 19442646].
7. N-acetyl-α-D-glucosaminyl-diphospho-ditrans,octacis-undecaprenol + UDP-N-acetyl-α-D-mannosaminuronate => H+ + N-acetyl-β-D-mannosaminuronyl-(1→4)-N-acetyl-α-D-glucosaminyl-diphospho-ditrans,octacis-undecaprenol + UDP (EC 2.4.1.180; UDPMANACATRANS-RXN)
   enzyme: UDP-N-acetyl-D-mannosaminuronic acid transferase, encoded by rffM (b3794); evidence: experimental, PMID 2166030
8. N-acetyl-β-D-mannosaminuronyl-(1→4)-N-acetyl-α-D-glucosaminyl-diphospho-ditrans,octacis-undecaprenol + dTDP-N-acetylthomosamine => H+ + N-acetyl-α-D-fucosyl-(1→4)-N-acetyl-β-D-mannosaminouronyl-(1→4)-N-acetyl-α-D-glucosaminyl-diphospho-ditrans,octacis-undecaprenol + dTDP (EC 2.4.1.325; FUC4NACTRANS-RXN)
   enzyme: TDP-N-acetylfucosamine:lipid II N-acetylfucosaminyltransferase, encoded by wecF (b4481); evidence: experimental, PMID 2166030, 11673418
9. N-acetyl-α-D-fucosyl-(1→4)-N-acetyl-β-D-mannosaminouronyl-(1→4)-N-acetyl-α-D-glucosaminyl-diphospho-ditrans,octacis-undecaprenol [in] + H+ [out] => N-acetyl-α-D-fucosyl-(1→4)-N-acetyl-β-D-mannosaminouronyl-(1→4)-N-acetyl-α-D-glucosaminyl-diphospho-ditrans,octacis-undecaprenol [out] + H+ [in] (EC 7.5.99; TRANS-RXN0-279; location: inner membrane (sensu Gram-negative Bacteria))
   enzyme: lipid IIIECA flippase, encoded by wzxE (b3792); evidence: experimental, PMID 12621029
10. n N-acetyl-α-D-fucosyl-(1→4)-N-acetyl-β-D-mannosaminouronyl-(1→4)-N-acetyl-α-D-glucosaminyl-diphospho-ditrans,octacis-undecaprenol => enterobacterial common antigen + n-1 di-trans,octa-cis-undecaprenyl diphosphate + n-1 H+ (EC 2.4.99; RXN-22149; location: cytosol)
   enzyme: enterobacterial common antigen polymerase, encoded by wzyE (b3793); evidence: computational, PMID 20418877

Genes (12): rffH, rfbA, rfbB, rffG, wecE, rffC, wecC, wecA, rffM, wecF, wzxE, wzyE

Identifier: PWY-8227
Synonyms: ECA biosynthesis
Pathway class: Polysaccharides Biosynthesis
Sub-pathways: enterobacterial common antigen biosynthesis; UDP-N-acetyl-α-D-mannosaminouronate biosynthesis; dTDP-N-acetylthomosamine biosynthesis
Linked pathways: UDP-N-acetyl-α-D-glucosamine -> UDP-N-acetyl-D-glucosamine biosynthesis I; di-trans,octa-cis-undecaprenyl phosphate -> di-trans,poly-cis-undecaprenyl phosphate biosynthesis
